Pathway figure: Signaling and gene regulatory networks in mammalian lens development
Paper: Signaling and gene regulatory networks in mammalian lens development. Ales Cvekl, et al. Trends Genet. ;33(10):677-702. PMC5627649, F5
Automatic matches of the figure's words to Homo sapiens gene names (unchecked): CRIM1, LRP5, LRP6, NF2, JAG1, CDH2, ILK
Automatic matches of the figure's words to Mus musculus gene names (unchecked): Crim1, Lrp5, Lrp6, Nf2, Jag1, Cdh2, fa, Ilk

Caption: (A) Schematic diagram of signaling pathways in the epithelial cells at the transitional zone of the lens. FGF and integrin signaling promote cell proliferation and survival, whereas Notch signaling induced by adjacent lens fiber cells suppresses cell differentiation. In addition, Wnt signaling transmitted by Lrp5/6 and Fzd receptors converges with cadherin and Yap to regulate cell differentiation, polarity and adhesion. (B) In differentiating fiber cells, FGF signaling through the Ras-MAPK pathway activates ETS and AP1 family transcription factors to induce expression of lens differentiation factors such as Prox1 and c-Maf. FGF also synergizes with Smad-mediated BMP signaling in cell differentiation and cooperate with Cx50 in p27-mediated cell cycle exit. Cell adhesion molecules integrin and N-cadherin act with Eph/Ephrin receptors to induce small GTPases and Src family kinases to promote actin assembly and cell elongation.
